Reducing body myopathy
KEGG disease H00657
Category: Nervous system disease; Musculoskeletal disease

Reducing body myopathy (RBM) is a rare, sometimes fatal, X-linked disorder characterized by progressive muscle weakness and the presence of intracytoplasmic aggregates in histological muscle sections which exert a reducing activity on nitro-blue tetrazolium (NBT) staining. The causative gene for RBM is FHL1 encoding four and a half LIM domains.

Genes
FHL1 (four and a half LIM domains 1)

Classification
Human diseases in ICD-11 classification > 08 Diseases of the nervous system > Diseases of neuromuscular junction or muscle > Primary disorders of muscles > 8C72  Congenital myopathies

Cross-references
ICD-11: 8C72.Y
MeSH: C567468 C567469
OMIM: 300717 300718

References
Cowling BS et al. Four and a half LIM protein 1 gene mutations cause four distinct human myopathies: a comprehensive review of the clinical, histological and pathological features. Neuromuscul Disord 21:237-51 (2011) doi:10.1016/j.nmd.2011.01.001
Shalaby S et al. Novel FHL1 mutations in fatal and benign reducing body myopathy. Neurology 72:375-6 (2009) doi:10.1212/01.wnl.0000341311.84347.a0
